Causal activity model. Organism: Mus musculus.

1. oxidoreductase activity, acting on paired donors, with incorporation or reduction of molecular oxygen, enabled by Ptgs2 [PMID 1339449]
   arachidonate + dioxygen => prostaglandin G2

2. peroxidase activity, enabled by Ptgs2 [PMID 1339449]
   hydron + prostaglandin G2 => water + prostaglandin H2

3. thromboxane-A synthase activity, enabled by Tbxas1 [PMID 24009185]
   prostaglandin H2 + prostaglandin H2 => thromboxane A2(1-)
   occurs in: endoplasmic reticulum lumen [PMID 7688225]
   part of: prostanoid biosynthetic process (primary output thromboxane A2(1-)) [PMID 24009185]
Other statements:
- prostaglandin-endoperoxide synthase activity (made of oxidoreductase activity, acting on paired donors, with incorporation or reduction of molecular oxygen, peroxidase activity; part of prostanoid biosynthetic process (primary output thromboxane A2(1-)); occurs in endoplasmic reticulum lumen) [PMID 1339449, PMID 23337807, PMID 24009185]

Gene products: Ptgs2, Tbxas1

Model: Prostanoid biosynthetic process 3 (Mouse)